# CsoR regulon

Organism: Rhodococcus opacus B4
Source: RegPrecise 3
Regulator type: Transcription factor
Regulation mode: repressor
Size: 4 genes in 2 operons
Method: comparative genomics reconstruction; positions are relative to the first gene's start codon

Regulated operons:
Operon copZ-ROP_pROB01-02390-copA
  Site: ATACGGTAGGGGGGTAT at -82 (score 5.3)
  copZ (ROP_pROB01-02400): Putative copper chaperone CopZ
  ROP_pROB01-02390: Putative secreted protein
  copA (ROP_pROB01-02380): Copper-translocating P-type ATPase (EC 3.6.3.4)
Operon csoR
  Site: ATACCCCGGGCGGGCAT at -61 (score 4.9)
  csoR (ROP_pROB01-02370): Copper resistance transcriptional regulator CsoR, CsoR family

Biological process: Copper resistance
Effector: Copper ion, (Cu+)
Regulator family: CsoR
Regulator locus tag: ROP_pROB01-02370, ROP_33320
Regulog: CsoR - Nocardiaceae
